A scenario is the conversion of a defined substrate into a defined product. Each reaction list is pooled over the scenarios named above it and their alternative paths, so a single conversion may use only some of its reactions.

Scenario: Sedoheptulose7P to ADP L glyceromannoheptose
  UDP-galactose <=> UDP-D-galacto-1,4-furanose (EC 5.4.99.9)
  Sedoheptulose7-phosphate <=> D-Glycero-D-manno-heptose7-phosphate (EC 5.3.1.28)
  ATP + D-Glycero-D-manno-heptose7-phosphate <=> ADP + H+ + D-Glycero-D-manno-heptose1-7-bisphosphate (EC 2.7.1.167)
  H2O + D-Glycero-D-manno-heptose1-7-bisphosphate <=> Phosphate + D-Glycero-D-manno-heptose1-phosphate (EC 3.1.3.82)
  ATP + H+ + D-Glycero-D-manno-heptose1-phosphate <=> PPi + ADP-D-glycero-D-manno-heptose (EC 2.7.7.70)
  ADP-D-glycero-D-manno-heptose <=> ADP-L-glycero-D-manno-heptose (EC 5.1.3.20)

Name of this SEED subsystem: LOS core oligosaccharide biosynthesis